Organism: Thermoplasma volcanium (strain ATCC 51530 / DSM 4299 / JCM 9571 / NBRC 15438 / GSS1)

Sub-pathway: N-formimidoyl-L-glutamate from L-histidine
Step 1 of 3: Probable histidine ammonia-lyase, gene hutH (TV1377), UniProt Q978N8, EC 4.3.1.3
  L-histidine = trans-urocanate + NH4(+) [RHEA:21232]
  Location: Cytoplasm
  Evidence for the pathway: by sequence model
Step 2 of 3: Probable urocanate hydratase, gene hutU (TV1381), UniProt Q978N4, EC 4.2.1.49
  4-imidazolone-5-propanoate = trans-urocanate + H2O [RHEA:13101]
  Cofactors: NAD(+)
  Location: Cytoplasm
  Evidence for the pathway: by sequence model
Step 3 of 3: Imidazolonepropionase, gene hutI (TV1382), UniProt Q978N3, EC 3.5.2.7
  4-imidazolone-5-propanoate + H2O = N-formimidoyl-L-glutamate [RHEA:23660]
  Cofactors: Zn(2+), Fe(3+)
  Location: Cytoplasm
  Evidence for the pathway: by sequence model

Pathway: L-histidine degradation into L-glutamate (amino-acid degradation) in Thermoplasma volcanium (strain ATCC 51530 / DSM 4299 / JCM 9571 / NBRC 15438 / GSS1).
